Module: Validamycin A biosynthesis, sedoheptulopyranose-7P => validamycin A
KEGG module M00815
Class: Pathway modules > Biosynthesis of other secondary metabolites > Biosynthesis of other antibiotics

Reaction steps
Step 1: alpha-D-Sedoheptulopyranose 7-phosphate => 2-epi-5-epi-Valiolone. alpha-D-Sedoheptulopyranose 7-phosphate <=> 2-epi-5-epi-Valiolone + Orthophosphate (R10937, EC 4.2.3.152); catalysed by 2-epi-5-epi-valiolone synthase (acbC, salQ, K19969).
Step 2: 2-epi-5-epi-Valiolone => 5-epi-Valiolone. 2-epi-5-epi-Valiolone <=> 5-epi-Valiolone (R11079, EC 5.1.3.33); catalysed by 2-epi-5-epi-valiolone epimerase (cetB, valD, K20431).
Step 3: 5-epi-Valiolone => Valienone. 5-epi-Valiolone <=> Valienone + H2O (R11233, EC 4.2.1.-); catalysed by 5-epi-valiolone dehydratase (valK, K20432).
Step 4: Valienone => Valienone 7-phosphate. Valienone + ATP <=> Valienone 7-phosphate + ADP (R11234, EC 2.7.1.214); catalysed by C7-cyclitol 7-kinase (valC, K20433).
Step 5: Valienone 7-phosphate => Validone 7-phosphate. Valienone 7-phosphate <=> Validone 7-phosphate (R11236); catalysed by cyclitol reductase (valN, K20434).
Step 6: Validone 7-phosphate => Validamine 7-phosphate. Validone 7-phosphate <=> Validamine 7-phosphate (R11238); catalysed by validone 7-phosphate aminotransferase (valM, K20435).
Step 7: New starting compound: Validoxylamine A 7'-phosphate => Validoxylamine A. Validoxylamine A 7'-phosphate + H2O <=> Validoxylamine A + Orthophosphate (R11240, EC 3.1.3.101); catalysed by validoxylamine A 7'-phosphate phosphatase (vldH, K20437).
Step 8: Validoxylamine A => Validamycin A. Validoxylamine A + UDP-glucose <=> Validamycin A + UDP (R11241, EC 2.4.1.338); catalysed by validoxylamine A glucosyltransferase (valG, K20438).

Required orthologs, block by block
Step 1: 2-epi-5-epi-valiolone synthase (acbC, salQ, K19969)
Step 2: 2-epi-5-epi-valiolone epimerase (cetB, valD, K20431)
Step 3: 5-epi-valiolone dehydratase (valK, K20432)
Step 4: C7-cyclitol 7-kinase (valC, K20433)
Step 5: cyclitol reductase (valN, K20434)
Step 6: validone 7-phosphate aminotransferase (valM, K20435)
Step 7: validamine 7-phosphate valienyltransferase (valL, salC, K20436)
Step 8: validoxylamine A 7'-phosphate phosphatase (vldH, K20437)
Step 9: validoxylamine A glucosyltransferase (valG, K20438)

Logical definition
K19969 K20431 K20432 K20433 K20434 K20435 K20436 K20437 K20438

Organisms with the complete set
  2 genomes: Bacteria 2
  Including Streptomyces hygroscopicus subsp. jinggangensis 5008, Streptomyces hygroscopicus subsp. jinggangensis TL01

Pathways
  Acarbose and validamycin biosynthesis (map00525)
  Metabolic pathways (map01100)
  Biosynthesis of secondary metabolites (map01110)

References
  Bai L et al. Functional analysis of the validamycin biosynthetic gene cluster and engineered production of validoxylamine A. Chem Biol 13:387-97 (2006) doi:10.1016/j.chembiol.2006.02.002
  Singh D et al. Genetic localization and heterologous expression of validamycin biosynthetic gene cluster isolated from Streptomyces hygroscopicus var. limoneus KCCM 11405 (IFO 12704). Gene 376:13-23 (2006) doi:10.1016/j.gene.2005.12.035
  Deng Z and Bai L. Antibiotic biosynthetic pathways and pathway engineering--a growing research field in China. Nat Prod Rep 23:811-27 (2006) doi:10.1039/b611140h
  Asamizu S et al. Pseudoglycosyltransferase catalyzes nonglycosidic C-N coupling in validamycin a biosynthesis. J Am Chem Soc 133:12124-35 (2011) doi:10.1021/ja203574u
